MNXR166771: premnaspirodiene oxygenase

Reaction: 2 reduced [NADPH--hemoprotein reductase] (MNXM1090405) + (-)-vetispiradiene (MNXM730755) + 2 O2 (MNXM735438) = 2 oxidized [NADPH--hemoprotein reductase] (MNXM1090406) + solavetivone (MNXM733475) + 3 H2O (WATER)
Not balanced or not checked.
EC numbers: 1.14.14.151 (premnaspirodiene oxygenase)

The same reaction in each source database:
- Rhea 32455: (-)-vetispiradiene + 2 reduced [NADPH--hemoprotein reductase] + 2 O2 = solavetivone + 2 oxidized [NADPH--hemoprotein reductase] + 3 H2O + 2 H(+)
